Organism: Mus musculus
Source: miRTarBase
Content: experimentally tested microRNA to target interactions; genes are those of the organism named

Weak evidence from HITS-CLIP聽, PMID 24038734 (3):
Entpd4 Gnl3l Cd99

microRNA: hsa-miR-3689d
